Valine, leucine and isoleucine degradation;Valine, leucine and isoleucine biosynthesis in Chlamydomonas reinhardtii
Subsystem of iRC1080, a genome-scale metabolic model of Chlamydomonas reinhardtii. It holds 6 reactions and 1 gene.

reaction | equation | compartment | EC | gene rule | PMID
ILETA2: Branched-chain-amino-acid transaminase | (S)-3-Methyl-2-oxopentanoate + L-Glutamate <=> 2-Oxoglutarate + L-Isoleucine | cytosol | - | CRv4_Au5_s10_g799_t1 | -
LEUTA: Leucine transaminase | 2-Oxoglutarate + L-Leucine <=> 4-Methyl-2-oxopentanoate + L-Glutamate | cytosol | 2.6.1.42, 2.6.1.6, 2.6.1.67 | CRv4_Au5_s10_g799_t1 | -
VALTA: Valine transaminase | 2-Oxoglutarate + L-Valine => 3-Methyl-2-oxobutanoate + L-Glutamate | cytosol | 2.6.1.42, 2.6.1.6 | CRv4_Au5_s10_g799_t1 | -
BCTA_glu_h: Branched-chain-amino-acid transaminase, glutamate forming, chloroplast | 2-Oxoglutarate + L-Leucine <=> 4-Methyl-2-oxopentanoate + L-Glutamate | chloroplast | 2.6.1.42, 2.6.1.6, 2.6.1.67 | CRv4_Au5_s10_g799_t1 | -
BCTAh: Branched-chain-amino-acid transaminase, chloroplast | (S)-3-Methyl-2-oxopentanoate + L-Glutamate <=> 2-Oxoglutarate + L-Isoleucine | chloroplast | 2.6.1.42 | CRv4_Au5_s10_g799_t1 | -
BCTA_val_h: Branched-chain-amino-acid transaminase, valine forming, chloroplast | 2-Oxoglutarate + L-Valine => 3-Methyl-2-oxobutanoate + L-Glutamate | chloroplast | 2.6.1.42, 2.6.1.6 | CRv4_Au5_s10_g799_t1 | -